Polyamine: A Potent Ameliorator for Plant Growth Response and Adaption to Abiotic Stresses Particularly the Ammonium Stress Antagonized by Urea
Polyamine: A Potent Ameliorator for Plant Growth Response and Adaption to Abiotic Stresses Particularly the Ammonium Stress Antagonized by Urea. Song Sheng, et al. Front Plant Sci. 2022;13:783597. PMC8988247, F1

Schematic overview of polyamine (PA) metabolism with interconnection to other metabolic routes. Put biosynthesis may follow three pathways, of which the citrulline (Cit) pathway is reported so far only in sesame plants, where arginine (Arg) is catalyzed by Cit decarboxylase (CDC). The other two main routes include a direct conversion from ornithine (Orn) to Put by the action of ODC, and another indirect pathway with three steps, where ADC, AIH, and NCPAH sequentially decompose Arg, agmatine (Agm), and N-carbmoyl-Put, to finally generate Put. In both spermidine (Spd) and spermine (Spm) synthesize pathways, the aminopropyl moieties derived from dcSAM are required, which derived from SAM and catalyzed by the SAMDC enzyme. PA oxidases (PAOs, exhibiting apoplastic activity) catalyze an oxidation-back-reversion reaction (BC-type reaction) to generate H2O2 that allows “Spm to Spd and to Put” retroconversion. Another catabolite of Put is Δ1-Pyrroline triggered by diamine oxidase (DAO). In this pathway, γ-aminobutyric acid (GABA), NO, and proline (Pro) are generated, and NO inhibits ODC activity. Regarding cellular PA-homeostasis, besides free soluble and non-covalently conjugated forms, PAs may also bind to proteins and other molecules to protect the macromolecules, regulate transporter/channel activity and gene expression, or interact with some hormones. This metabolism presentation of PAs in the plant is partially adapted from the studies by and .
